anthranilate N-methyltransferase
KEGG ortholog K12643
Symbol: ANMT
EC: 2.1.1.111

## Reactions catalysed
* S-Adenosyl-L-methionine + Anthranilate <=> S-Adenosyl-L-homocysteine + N-Methylanthranilate (R00984)

## Pathways
* Biosynthesis of various alkaloids (map00996)
* Biosynthesis of secondary metabolites (map01110)

## Functional classification
* Enzymes > 2. Transferases > 2.1  Transferring one-carbon groups > 2.1.1  Methyltransferases > 2.1.1.111  anthranilate N-methyltransferase

## Cross-references
* GO: 0030774

## References
* Rohde B et al. Anthranilate N-methyltransferase, a branch-point enzyme of acridone biosynthesis. Plant J 53:541-53 (2008) doi:10.1111/j.1365-313X.2007.03360.x
* Eilert U and Wolters B. Elicitor induction of S-adenosyl-L-methionine: Anthranilic acid N-methyltransferase activity in cell suspension and organ cultures of Ruta graveolens L. Plant Cell Tissue Organ Cult 18:1-18 (1989) doi:10.1007/BF00033461
